MDM4 alternative splicing and implication in MDM4 targeted cancer therapies
MDM4 alternative splicing and implication in MDM4 targeted cancer therapies. Jin Wu, et al. Am J Cancer Res. 2021;11(12):5864-5880. PMC8727814, F2

Targeting MDM4 splicing in cancer therapy. In normal adult tissues, exon6 of MDM4 tends to be skipped due to unproductive splicing. This will produce unstable transcript which is prone to be degraded through NMD or SMD pathway and decrease the abundance of MDM4-FL protein, which further transactivates and represses a number of target genes that function in apoptosis, cell cycle, and DNA repair (right part). While MDMX protein is highly expressed in embryonic tissues and in cancers due to the enhanced exon 6 inclusion. MDM4 can work together with MDM2 to mediate p53 degradation and perform both p53-dependent and independent oncogenic functions. Current strategy is that splicing regulator inhibitors (such as pladienoide b or GSK591) or MDM4 ASO can be used to induce MDM4 skipping to decrease the MDM4 abundance, and further inhibit p53-dependent or independent MDM4 oncogenic functions. Either splicing regulator inhibitors or antisense oligonucleotides (ASOs) are very specific, efficient, and clinically compatible approach.
